baohuoside I
Mus musculus, Comparative Toxicogenomics Database, MeSH C060988

Baohuoside I results in decreased expression of mRNA:
- Abcb11, Abcc2, Nr0b2, Nr1h4, Slco1a1 (PMID 35802278)

Baohuoside I results in decreased expression of protein:
- Abcb11, Abcc2, Nr0b2, Slco1a1 (PMID 35802278)

Baohuoside I results in increased secretion of protein:
- Alpl, Got1, Gpt (PMID 35802278)

Baohuoside I results in increased expression of mRNA:
- Cyp7a1, Slc10a1 (PMID 35802278)

Baohuoside I results in increased expression of protein:
- Cyp7a1, Slc10a1 (PMID 35802278)

Effects on cell and tissue processes:
- baohuoside I affects bile acid metabolic process, in Liver (PMID 35802278)
